Receptor: LGR6
Organism: Homo sapiens
Protein name: Leucine-rich repeat-containing G protein-coupled receptor 6

Ligands in cell-cell communication lists:
RSPO1 (R-spondin-1): listed by Baccin 2019 (via LIANA), CellPhoneDB (via LIANA), CellPhoneDB v5, CellTalkDB, Cellinker (via LIANA), ConnectomeDB2025, EMBRACE (via LIANA), Guide to Pharmacology (via LIANA), ICELLNET v2, LIANA consensus, LRdb, NicheNet v1, NicheNet v2, OmniPath ligrecextra, Ramilowski 2015, Raredon 2019, connectomeDB2020, iTALK; Signaling by R-spondin; ligand-receptor; Wnt pathway; secreted ligand; literature supported; stimulation; WNT; PMID 21727895, 21693646, 24349440
RSPO2 (R-spondin-2): listed by Baccin 2019 (via LIANA), CellPhoneDB (via LIANA), CellPhoneDB v5, CellTalkDB, Cellinker (via LIANA), ConnectomeDB2025, EMBRACE (via LIANA), Guide to Pharmacology (via LIANA), ICELLNET v2, LIANA consensus, LRdb, NicheNet v1, NicheNet v2, OmniPath ligrecextra, Ramilowski 2015, connectomeDB2020, iTALK; Signaling by R-spondin; ligand-receptor; Wnt pathway; secreted ligand; inferred from the human pair; literature supported; stimulation; PMID 24532711, 21727895, 21693646, 29769720
RSPO3 (R-spondin-3): listed by Baccin 2019 (via LIANA), CellPhoneDB (via LIANA), CellPhoneDB v5, CellTalkDB, Cellinker (via LIANA), ConnectomeDB2025, EMBRACE (via LIANA), Guide to Pharmacology (via LIANA), ICELLNET v2, LIANA consensus, LRdb, NicheNet v1, NicheNet v2, OmniPath ligrecextra, Ramilowski 2015, connectomeDB2020, iTALK; Signaling by R-spondin; ligand-receptor; Wnt pathway; secreted ligand; inferred from the human pair; literature supported; stimulation; PMID 24532711, 21727895, 21693646, 29769720, 29405118
RSPO4 (R-spondin-4): listed by Baccin 2019 (via LIANA), CellPhoneDB (via LIANA), CellPhoneDB v5, CellTalkDB, Cellinker (via LIANA), ConnectomeDB2025, Guide to Pharmacology (via LIANA), ICELLNET v2, LIANA consensus, LRdb, NicheNet v1, NicheNet v2, OmniPath ligrecextra, Ramilowski 2015, connectomeDB2020, iTALK; Signaling by R-spondin; ligand-receptor; Wnt pathway; secreted ligand; literature supported; stimulation; PMID 24532711, 21727895, 21693646
24-Epibrassinolide: listed by MetaLinksDB; metabolite binding; score 360
ADP: listed by MetaLinksDB; metabolite binding; score 360
Adenosine triphosphate: listed by MetaLinksDB; metabolite binding; score 413
Glycerol: listed by MetaLinksDB; metabolite binding; score 224
L-Fucose: listed by MetaLinksDB; metabolite binding; score 345
PG(16:0/18:0): listed by MetaLinksDB; metabolite binding; score 370
Polyethylene glycol: listed by MetaLinksDB; metabolite binding; score 413
Sodium: listed by MetaLinksDB; metabolite binding; score 286